Enzyme class EC 1.3.4.-: Oxidoreductases > Acting on the CH-CH group of donors > With a disulfide as acceptor

Members:

- EC 1.3.4.1: fumarate reductase (CoM/CoB). coenzyme B + coenzyme M + fumarate = coenzyme M-coenzyme B heterodisulfide + succinate
